germacradienol synthase
Rhea reaction RHEA:22436

Enzyme classification: EC 4.2.3.22, germacradienol synthase
Equation: (2E,6E)-farnesyl diphosphate + H2O = (1E,4S,5E,7R)-germacra-1(10),5-dien-11-ol + diphosphate
Left side:
- (2E,6E)-farnesyl diphosphate [2-trans,6-trans-farnesyl diphosphate(3−)]: CHEBI:175763; formula C15H25O7P2, charge -3; SMILES CC(C)=CCC/C(C)=C/CC/C(C)=C/COP(=O)([O-])OP(=O)([O-])[O-]
- H2O [water]: CHEBI:15377; formula H2O, charge 0; SMILES O
Right side:
- (1E,4S,5E,7R)-germacra-1(10),5-dien-11-ol: CHEBI:46734; formula C15H26O, charge 0; SMILES C/C1=C\CC[C@H](C)/C=C/[C@H](C(C)(C)O)CC1
- diphosphate [diphosphate(3−)]: CHEBI:33019; formula HO7P2, charge -3; SMILES O=P([O-])([O-])OP(=O)([O-])O
Reaction SMILES (left to right): CC(C)=CCC/C(C)=C/CC/C(C)=C/COP(=O)([O-])OP(=O)([O-])[O-].[H]O[H]>>C/C1=C\CC[C@H](C)/C=C/[C@H](C(C)(C)O)CC1.O=P([O-])([O-])OP(=O)([O-])O
Status: approved, chemically balanced.
Gene Ontology function: GO:0034004 germacradienol synthase activity
Cross-references: MetaCyc RXN-8648; KEGG R07647

Enzymes curated in Swiss-Prot (2 proteins, 2 organisms):
- Streptomyces coelicolor (strain ATCC BAA-471 / A3(2) / M145): cyc2, Germacradienol/geosmin synthase (Q9X839; experimental; PMID:12556563)
- Vitis vinifera (Grape): VIT_19s0014g04930, (-)-germacrene D synthase (Q6Q3H3; experimental; PMID:15464152)

Literature: PMID:15464152, PMID:14995166, PMID:12556563, PMID:12563033, PMID:16787064
